Cell Cycle Regulators Guide Mitochondrial Activity in Radiation-Induced Adaptive Response
Cell Cycle Regulators Guide Mitochondrial Activity in Radiation-Induced Adaptive Response. Aris T. Alexandrou, et al. Antioxid Redox Signal. 2014 Mar 20;20(9):1463-1480. PMC3936506, F3

Cyclin D1 interacts with Bax in the LDIR-induced adaptive response. LDIR (10 cGy X-ray) induced Cyclin D1 via NF-κB regulation is conjugated with the chaperon 14-3-3 protein in the cytoplasm. Cyclin D1 then interacts and forms a complex with Bax in mitochondria of human karotinocytes and skin tissue from whole-body irradiated mice (). The NF-κB-Cyclin D1-Bax signaling pathway is critical to the regulation of the level of 14-3-3/Cyclin D1 complex in the LDIR adaptive response. Bax, Bcl-2-associated X protein; 14-3-3ζ, chaperones. To see this illustration in color, the reader is referred to the web version of this article at www.liebertpub.com/ars

Automatic matches of the figure's words to Homo sapiens gene names (unchecked): BAX, CCND1, SSB
